Methionine
Azumapecten farreri, Comparative Toxicogenomics Database, MeSH D008715

Effects on cell and tissue processes:
- [sodium arsenate affects amino acid metabolic process] which results in decreased abundance of Methionine, in Gills (PMID 36459772)
